7-mercaptoheptanoylthreonine (cpd15828) in ModelSEED biochemistry

formula C11H20NO4S, charge -1, mass 262.0; SMILES C[C@@H](O)[C@H](NC(=O)CCCCCCS)C(=O)[O-]; InChIKey MZUIODFZFFPDDR-SCZZXKLOSA-M

KEGG C16594; MetaCyc CPD-359; BiGG 7mht

Formed in:
- ATP + L-Threonine + 7-mercaptoheptanoic acid <=> ADP + Phosphate + H+ + 7-mercaptoheptanoylthreonine (rxn10425)
Consumed in:
- ATP + 7-mercaptoheptanoylthreonine <=> ADP + H+ + HTP (rxn10475, EC 2.7.1.-)